H1FX: innate immunity interactions
Curated in InnateDB. Organism: Homo sapiens.

- BMI1 interacts with H1FX (physical association). coimmunoprecipitation, epithelial cell, prostate gland, PMID 24457600; affinity chromatography technology, PMID 24457600
- RNF2 interacts with H1FX (physical association). anti bait coimmunoprecipitation, epithelial cell, prostate gland, PMID 24457600; affinity chromatography technology, PMID 24457600
- SUZ12 interacts with H1FX (physical association). anti bait coimmunoprecipitation, epithelial cell, prostate gland, PMID 24457600; affinity chromatography technology, PMID 24457600